Organism: Escherichia coli K-12 MG1655
Source: ECMDB

Proteins:
3,4-dihydroxy-2-butanone 4-phosphate synthase (ribB, b3041, P0A7J0); 5-amino-6-(5-phospho-D-ribitylamino)uracil phosphatase YigB (yigB, b3812, P0ADP0); GTP cyclohydrolase 1 (folE, b2153, P0A6T5); NAD(P)H-flavin reductase (fre, b3844, P0AEN1); Riboflavin biosynthesis protein ribD (ribD, b0414, P25539); Riboflavin biosynthesis protein ribF (ribF, b0025, P0AG40); Riboflavin synthase alpha chain (ribE, b1662, P0AFU8); Sulfite reductase [NADPH] flavoprotein alpha-component (cysJ, b2764, P38038); Sulfite reductase [NADPH] hemoprotein beta-component (cysI, b2763, P17846); Uncharacterized transporter yeeO (yeeO, b1985, P76352)

Metabolites:
1-Deoxy-L-glycero-tetrulose 4-phosphate; 2,5-Diamino-6-(5'-phosphoribosylamino)-4-pyrimidineone; 2,5-Diamino-6-hydroxy-4-(5-phosphoribosylamino)pyrimidine; 3,4-Dihydroxy-2-butanone-4-P; 5-Amino-6-(5'-phosphoribitylamino)uracil; 5-Amino-6-(5'-phosphoribosylamino)uracil; 5-Amino-6-ribitylamino uracil; 6,7-Dimethyl-8-(1-D-ribityl)lumazine; ADP; Adenosine triphosphate; Ammonium; D-Ribulose 5-phosphate; FAD; Flavin Mononucleotide; Formic acid; Guanosine triphosphate; Hydrogen ion; Magnesium; NADP; NADPH; Phosphate; Pyrophosphate; Riboflavin; Siroheme; Water

Reactions of these enzymes among the pathway's metabolites:
1. D-Ribulose 5-phosphate => Formic acid + Hydrogen Ion + 1-Deoxy-L-glycero-tetrulose 4-phosphate; enzyme: 3,4-dihydroxy-2-butanone 4-phosphate synthase (ribB)
2. D-Ribulose 5-phosphate <=> 3,4-Dihydroxy-2-butanone-4-P + Formic acid; enzyme: 3,4-dihydroxy-2-butanone 4-phosphate synthase (ribB)
3. Guanosine triphosphate + 3 Water => Formic acid + Pyrophosphate + 2 Hydrogen Ion + 2,5-Diamino-6-(5'-phosphoribosylamino)-4-pyrimidineone; enzyme: GTP cyclohydrolase 1 (folE)
4. 2,5-Diamino-6-(5'-phosphoribosylamino)-4-pyrimidineone + Water + Hydrogen Ion => Ammonium + 5-Amino-6-(5'-phosphoribosylamino)uracil; enzyme: Riboflavin biosynthesis protein ribD (ribD)
5. 5-Amino-6-(5'-phosphoribosylamino)uracil + Hydrogen ion + NADPH => NADP + 5-Amino-6-(5'-phosphoribitylamino)uracil; enzyme: Riboflavin biosynthesis protein ribD (ribD)
6. 5-Amino-6-(5'-phosphoribitylamino)uracil + Water => Phosphate + 5-Amino-6-ribitylamino uracil; enzyme: 5-amino-6-(5-phospho-D-ribitylamino)uracil phosphatase YigB (yigB)
7. 5-Amino-6-ribitylamino uracil + 1-Deoxy-L-glycero-tetrulose 4-phosphate => Water + Phosphate + Hydrogen Ion + 6,7-Dimethyl-8-(1-D-ribityl)lumazine; enzyme: Riboflavin synthase alpha chain (ribE)
8. 6,7-Dimethyl-8-(1-D-ribityl)lumazine + Hydrogen ion => Riboflavin + 5-Amino-6-ribitylamino uracil; enzyme: Riboflavin synthase alpha chain (ribE)
9. Riboflavin + Adenosine triphosphate => Adenosine diphosphate + Hydrogen ion + Flavin Mononucleotide + ADP; enzyme: Riboflavin biosynthesis protein ribF (ribF)
10. Flavin Mononucleotide + Hydrogen Ion + Adenosine triphosphate => Pyrophosphate + FAD; enzyme: Riboflavin biosynthesis protein ribF (ribF)
11. Riboflavin + Adenosine triphosphate => Adenosine diphosphate + Hydrogen Ion + Flavin Mononucleotide; enzyme: Riboflavin biosynthesis protein ribF (ribF)
12. 5-Amino-6-ribitylamino uracil + 3,4-Dihydroxy-2-butanone-4-P => 6,7-Dimethyl-8-(1-D-ribityl)lumazine + 2 Water + Phosphate; enzyme: Riboflavin synthase alpha chain (ribE)
13. Guanosine triphosphate + Water => 2,5-Diamino-6-hydroxy-4-(5-phosphoribosylamino)pyrimidine + Hydrogen Ion + Formic acid + Pyrophosphate; enzyme: GTP cyclohydrolase 1 (folE)
14. 2,5-Diamino-6-hydroxy-4-(5-phosphoribosylamino)pyrimidine + Water + Hydrogen Ion => 5-Amino-6-(5'-phosphoribosylamino)uracil + Ammonium; enzyme: Riboflavin biosynthesis protein ribD (ribD)

Pathway: Flavin biosynthesis (PW001971)